Reaction: H2O + tRNA precursor <-> tRNA + Oligonucleotide (SABIO-RK)
MetaNetX Reaction: MNXR132220

Arabidopsis thaliana: ribonuclease P (EC 3.1.26.5), PRORP3 (F4JKB6). Source: PRORP proteins support RNase P activity in both organelles and the nucleus in Arabidopsis (PMID 22549728).
  H2O + tRNA precursor => tRNA + Oligonucleotide; rate law Michaelis-Menten; recombinant; 22 °C; concentration(unknown compound) 1e-07 M, Vmax 2e-09 ± 1.5e-10 M s^-1, Km(tRNA precursor) 3e-07 ± 9e-08 M, concentration(tRNA precursor) 2.5e-07 to 5e-06 M
Bacillus subtilis: ribonuclease P (EC 3.1.26.5). Source: Comparative analyses of hairpin substrate recognition by Escherichia coli and Bacillus subtilis ribonuclease P ribozymes (PMID 12951523).
  tRNA precursor + H2O => Oligonucleotide + tRNA; cofactor Mg2+; rate law Michaelis-Menten; pH 8, 37 °C; concentration(unknown compound) 5e-07 M, kcat/Km(tRNA precursor) 15.53 M^-1 s^-1, kcat 1.117e-05 ± 1.617e-06 s^-1, concentration(tRNA precursor) 0 to 2.56e-07 M, concentration(Mg2+) 0.02 M, Km(tRNA precursor) 7.18e-08 ± 2.59e-08 M
  tRNA precursor + H2O => tRNA + Oligonucleotide; cofactor Mg2+; rate law Michaelis-Menten; pH 8, 37 °C; concentration(Mg2+) 0.04 M, Km(tRNA precursor) 2.53e-07 ± 2.8e-08 M, concentration(unknown compound) 5e-07 M, concentration(tRNA precursor) 0 to 2.56e-07 M, kcat/Km(tRNA precursor) 22.17 M^-1 s^-1, kcat 5.583e-05 ± 3.833e-06 s^-1
  tRNA precursor + H2O => tRNA + Oligonucleotide; cofactor Mg2+
Bacillus subtilis: ribonuclease P (EC 3.1.26.5). Source: Role of the protein moiety of ribonuclease P, a ribonucleoprotein enzyme (PMID 3122322).
  tRNA precursor + H2O => Oligonucleotide + tRNA; activated by Magnesium chloride, NH4Cl; rate law Michaelis-Menten; pH 8, 37 °C; concentration(Magnesium chloride) 0.0125 M, concentration(unknown compound) 7.5e-09 M, Km(tRNA precursor) 1.25e-06 M, concentration(tRNA precursor) 5e-08 to 1e-06 M, concentration(NH4Cl) 0.6 M
  H2O + tRNA precursor => Oligonucleotide + tRNA; activated by NH4Cl, Magnesium chloride; rate law Michaelis-Menten; pH 8, 37 °C; concentration(unknown compound) 7.5e-09 M, concentration(Magnesium chloride) 0.025 M, concentration(tRNA precursor) 5e-08 to 1e-06 M, Km(tRNA precursor) 5e-07 M, concentration(NH4Cl) 0.6 M
  H2O + tRNA precursor => Oligonucleotide + tRNA; activated by NH4Cl, Magnesium chloride; rate law Michaelis-Menten; pH 8, 37 °C; Km(tRNA precursor) 1.25e-07 M, concentration(NH4Cl) 0.8 M, concentration(tRNA precursor) 5e-08 to 1e-06 M, concentration(unknown compound) 7.5e-09 M, concentration(Magnesium chloride) 0.1 M
  H2O + tRNA precursor => tRNA + Oligonucleotide; activated by NH4Cl, Magnesium chloride; rate law Michaelis-Menten; pH 8, 37 °C; concentration(unknown compound) 7.5e-09 M, Km(tRNA precursor) 2e-07 M, concentration(Magnesium chloride) 0.1 M, concentration(tRNA precursor) 5e-08 to 1e-06 M, concentration(NH4Cl) 0.8 M
Bacillus subtilis: ribonuclease P (EC 3.1.26.5). Source: A kinetic mechanism for cleavage of precursor tRNA(Asp) catalyzed by the RNA component of Bacillus subtilis ribonuclease P (PMID 7520753).
  H2O + tRNA precursor => tRNA + Oligonucleotide; pH 8, 37 °C; kcat/Km(tRNA precursor) 6.3e+06 M^-1 s^-1, concentration(unknown compound) 6e-08 to 1.9e-05 M, kcat 0.019 s^-1, concentration(tRNA precursor) 1.2e-08 to 1e-07 M, kcat/Km(tRNA precursor) 1.6e+05 M^-1 s^-1
Bacillus subtilis: ribonuclease P (EC 3.1.26.5), rnpA (P25814). Source: Role of the protein moiety of ribonuclease P, a ribonucleoprotein enzyme (PMID 3122322).
  H2O + tRNA precursor => Oligonucleotide + tRNA; activated by Magnesium chloride, NH4Cl; rate law Michaelis-Menten; pH 8, 37 °C; concentration(tRNA precursor) 5e-08 to 1e-06 M, concentration(Magnesium chloride) 0.015 M, concentration(NH4Cl) 0.1 M, concentration(unknown compound) 1.5e-09 M, Km(tRNA precursor) 2e-07 M
Escherichia coli: ribonuclease P (EC 3.1.26.5). Source: Comparative analyses of hairpin substrate recognition by Escherichia coli and Bacillus subtilis ribonuclease P ribozymes (PMID 12951523).
  H2O + tRNA precursor => tRNA + Oligonucleotide; cofactor Mg2+; rate law Michaelis-Menten; pH 8, 37 °C; kcat/Km(tRNA precursor) 37.33 M^-1 s^-1, concentration(Mg2+) 0.02 M, kcat 1.592e-05 ± 1.733e-06 s^-1, concentration(tRNA precursor) 0 to 2.56e-07 M, concentration(unknown compound) 5e-07 M, Km(tRNA precursor) 4.27e-07 ± 4e-08 M
  H2O + tRNA precursor => tRNA + Oligonucleotide; cofactor Mg2+; rate law Michaelis-Menten; pH 8, 37 °C; concentration(Mg2+) 0.04 M, kcat/Km(tRNA precursor) 75.17 M^-1 s^-1, concentration(unknown compound) 5e-07 M, concentration(tRNA precursor) 0 to 2.56e-07 M, kcat 4.033e-05 ± 1.167e-06 s^-1, Km(tRNA precursor) 5.36e-07 ± 2.1e-08 M
  H2O + tRNA precursor => tRNA + Oligonucleotide; cofactor Mg2+; concentration(tRNA precursor) 0 to 2.56e-07 M, concentration(Mg2+) 0.01 M, concentration(Enzyme) 5e-07 M, kcat/Km(tRNA precursor) 0.16 M^-1 s^-1
Saccharomyces cerevisiae: ribonuclease P (EC 3.1.26.5).
  H2O + tRNA precursor => Oligonucleotide + tRNA; pH 7.9, 37 °C; Km(tRNA precursor) 5.5e-08 ± 1e-08 M, unknown 1.3 ± 0.1 s^-1
  H2O + tRNA precursor => tRNA + Oligonucleotide; pH 7.9, 37 °C; unknown 1.14 ± 0.06 s^-1, Km(tRNA precursor) 1.2e-08 ± 4e-09 M
  H2O + tRNA precursor => tRNA + Oligonucleotide; rate law Competitive inhibition; pH 7.8, 37 °C; concentration(tRNA precursor) 1.5e-08 to 2e-08 M, Ki(tRNA precursor) 5.3e-08 ± 8e-09 M, concentration(unknown compound) 7e-12 to 1.8e-11 M
  tRNA precursor + H2O => tRNA + Oligonucleotide; rate law Competitive inhibition; pH 7.8, 37 °C; Ki(tRNA precursor) 2.3e-08 ± 3e-09 M, concentration(tRNA precursor) 1.5e-08 to 2e-08 M, concentration(unknown compound) 7e-12 to 1.8e-11 M
  H2O + tRNA precursor => Oligonucleotide + tRNA; rate law Competitive inhibition; pH 7.8, 37 °C; concentration(tRNA precursor) 1.5e-08 to 2e-08 M, concentration(unknown compound) 7e-12 to 1.8e-11 M, Ki(tRNA precursor) 2.94e-08 ± 8e-10 M
  tRNA precursor + H2O => tRNA + Oligonucleotide; rate law Competitive inhibition; pH 7.8, 37 °C; Ki(tRNA precursor) 2.8e-08 ± 7e-09 M, concentration(unknown compound) 7e-12 to 1.8e-11 M, concentration(tRNA precursor) 1.5e-08 to 2e-08 M
  tRNA precursor + H2O => Oligonucleotide + tRNA; rate law Competitive inhibition; pH 7.8, 37 °C; concentration(unknown compound) 7e-12 to 1.8e-11 M, concentration(tRNA precursor) 1.5e-08 to 2e-08 M, Ki(tRNA precursor) 4.3e-09 ± 8e-10 M
  tRNA precursor + H2O => Oligonucleotide + tRNA; rate law Competitive inhibition; pH 7.8, 37 °C; Ki(tRNA precursor) 2.3e-08 ± 3e-09 M, concentration(unknown compound) 7e-12 to 1.8e-11 M, concentration(tRNA precursor) 1.5e-08 to 2e-08 M
Saccharomyces cerevisiae: ribonuclease P (EC 3.1.26.5). Source: Effects of 5' leader and 3' trailer structures on pre-tRNA processing by nuclear RNase P (PMID 10933810).
  H2O + tRNA precursor => tRNA + Oligonucleotide; pH 7.9, 37 °C; unknown 1.2 ± 0.07 s^-1, Km(tRNA precursor) 9e-09 ± 3e-09 M